# succinyl-CoA:cyclohexane-1-carboxylate CoA transferase
KEGG ortholog K27540
EC: 2.3.1.315

[Reactions catalysed]
* Succinyl-CoA + Cyclohexane-1-carboxylate <=> Succinate + Cyclohexane-1-carbonyl-CoA (R13299)

[Pathways]
* Benzoate degradation (map00362)
* Metabolic pathways (map01100)
* Microbial metabolism in diverse environments (map01120)

[Functional classification]
* Enzymes > 2. Transferases > 2.3  Acyltransferases > 2.3.1  Transferring groups other than aminoacyl groups > 2.3.1.315  succinyl-CoA:cyclohexane-1-carboxylate CoA transferase

[Cross-references]
* COG: COG0427

[References]
* Kung JW et al. Enzymes involved in a novel anaerobic cyclohexane carboxylic acid degradation pathway. J Bacteriol 196:3667-74 (2014) doi:10.1128/JB.02071-14
